One subsystem of  (BioModels MODEL2408040001), a genome-scale metabolic model of an unnamed organism: 45 reactions and 28 genes.

1. acetyl-CoA acyltransferase (hexadecanoyl-CoA) (r), EC 2.3.1.16
   CoA + 3-Oxooctadecanoyl-CoA ⇌ Acetyl-CoA + Palmitoyl-CoA (n-C16:0CoA)  (cytoplasm)
   Genes: SCO6788 or SCO1324 or SCO4502 or SCO6027

2. acetyl-CoA C-acetyltransferase, EC 2.3.1.9
   2 Acetyl-CoA ⇌ CoA + Acetoacetyl-CoA  (cytoplasm)
   Genes: SCO5399 or SCO6788 or SCO1324 or SCO4502 or SCO6027

3. 3-hydroxyacyl-CoA dehydrogenase (acetoacetyl-CoA), EC 1.1.1.35
   H+ + NADH + Acetoacetyl-CoA ⇌ NAD+ + (S)-3-Hydroxybutanoyl-CoA  (cytoplasm)
   Genes: SCO6732

4. acetyl-CoA C-acyltransferase (butanoyl-CoA) (r), EC 2.3.1.16
   Acetyl-CoA + Butanoyl-CoA ⇌ CoA + 3-Oxohexanoyl-CoA  (cytoplasm)
   Genes: SCO6788 or SCO1324 or SCO4502 or SCO6027

5. 3-hydroxyacyl-CoA dehydrogenase (3-oxohexanoyl-CoA), EC 1.1.1.35
   H+ + NADH + 3-Oxohexanoyl-CoA ⇌ NAD+ + (S)-3-Hydroxyhexanoyl-CoA  (cytoplasm)
   Genes: SCO6732

6. 3-hydroxyacyl-CoA dehydratase (3-hydroxyhexanoyl-CoA), EC 4.2.1.17
   (S)-3-Hydroxyhexanoyl-CoA ⇌ H2O + trans-Hex-2-enoyl-CoA  (cytoplasm)
   Genes: SCO6732 or SCO4384

7. acyl-CoA dehydrogenase (hexanoyl-CoA), EC 1.3.99.3
   FAD + Hexanoyl-CoA (n-C6:0CoA) ⇌ FADH2 + trans-Hex-2-enoyl-CoA  (cytoplasm)
   Genes: SCO1690 or SCO2774 or SCO6787 or SCO2779

8. acetyl-CoA C-acyltransferase (hexanoyl-CoA) (r), EC 2.3.1.16
   Acetyl-CoA + Hexanoyl-CoA (n-C6:0CoA) ⇌ CoA + 3-Oxooctanoyl-CoA  (cytoplasm)
   Genes: SCO6788 or SCO1324 or SCO4502 or SCO6027

9. 3-hydroxyacyl-CoA dehydrogenase (3-oxooctanoyl-CoA), EC 1.1.1.35
   H+ + NADH + 3-Oxooctanoyl-CoA ⇌ NAD+ + (S)-3-Hydroxyoctanoyl-CoA  (cytoplasm)
   Genes: SCO6732

10. 3-hydroxyacyl-CoA dehydratase (3-hydroxyoctanoyl-CoA), EC 4.2.1.17
   (S)-3-Hydroxyoctanoyl-CoA ⇌ H2O + trans-Oct-2-enoyl-CoA  (cytoplasm)
   Genes: SCO6732 or SCO4384

11. acyl-CoA dehydrogenase (octanoyl-CoA), EC 1.3.99.3
   FAD + Octanoyl-CoA (n-C8:0CoA) ⇌ FADH2 + trans-Oct-2-enoyl-CoA  (cytoplasm)
   Genes: SCO1690 or SCO2774 or SCO6787

12. acetyl-CoA C-acyltransferase (octanoyl-CoA) (r), EC 2.3.1.16
   Acetyl-CoA + Octanoyl-CoA (n-C8:0CoA) ⇌ CoA + 3-Oxodecanoyl-CoA  (cytoplasm)
   Genes: SCO6788 or SCO1324 or SCO4502 or SCO6027

13. 3-hydroxyacyl-CoA dehydrogenase (3-oxodecanoyl-CoA), EC 1.1.1.35
   H+ + NADH + 3-Oxodecanoyl-CoA ⇌ NAD+ + (S)-3-Hydroxydecanoyl-CoA  (cytoplasm)
   Genes: SCO6732

14. 3-hydroxyacyl-CoA dehydratase (3-hydroxydecanoyl-CoA), EC 4.2.1.17
   (S)-3-Hydroxydecanoyl-CoA ⇌ H2O + trans-Dec-2-enoyl-CoA  (cytoplasm)
   Genes: SCO6732 or SCO4384

15. acyl-CoA dehydrogenase (decanoyl-CoA), EC 1.3.99.3
   FAD + Decanoyl-CoA (n-C10:0CoA) ⇌ FADH2 + trans-Dec-2-enoyl-CoA  (cytoplasm)
   Genes: SCO1690 or SCO2774 or SCO6787

16. acetyl-CoA C-acyltransferase (decanoyl-CoA) (r), EC 2.3.1.16
   Acetyl-CoA + Decanoyl-CoA (n-C10:0CoA) ⇌ CoA + 3-Oxododecanoyl-CoA  (cytoplasm)
   Genes: SCO6788 or SCO1324 or SCO4502 or SCO6027

17. 3-hydroxyacyl-CoA dehydrogenase (3-oxododecanoyl-CoA), EC 1.1.1.35
   H+ + NADH + 3-Oxododecanoyl-CoA ⇌ NAD+ + (S)-3-Hydroxydodecanoyl-CoA  (cytoplasm)
   Genes: SCO6732

18. 3-hydroxyacyl-CoA dehydratase (3-hydroxydodecanoyl-CoA), EC 4.2.1.17
   (S)-3-Hydroxydodecanoyl-CoA ⇌ H2O + trans-Dodec-2-enoyl-CoA  (cytoplasm)
   Genes: SCO6732 or SCO4384

19. acyl-CoA dehydrogenase (dodecanoyl-CoA), EC 1.3.99.3
   FAD + Dodecanoyl-CoA (n-C12:0CoA) ⇌ FADH2 + trans-Dodec-2-enoyl-CoA  (cytoplasm)
   Genes: SCO1690 or SCO2774 or SCO6787

20. acetyl-CoA C-acyltransferase (dodecanoyl-CoA) (r), EC 2.3.1.16
   Acetyl-CoA + Dodecanoyl-CoA (n-C12:0CoA) ⇌ CoA + 3-Oxotetradecanoyl-CoA  (cytoplasm)
   Genes: SCO6788 or SCO1324 or SCO4502 or SCO6027

21. 3-hydroxyacyl-CoA dehydrogenase (3-oxotetradecanoyl-CoA), EC 1.1.1.35
   H+ + NADH + 3-Oxotetradecanoyl-CoA ⇌ NAD+ + (S)-3-Hydroxytetradecanoyl-CoA  (cytoplasm)
   Genes: SCO6732

22. 3-hydroxyacyl-CoA dehydratase (3-hydroxytetradecanoyl-CoA), EC 4.2.1.17
   (S)-3-Hydroxytetradecanoyl-CoA ⇌ H2O + trans-Tetradec-2-enoyl-CoA  (cytoplasm)
   Genes: SCO6732 or SCO4384

23. acyl-CoA dehydrogenase (tetradecanoyl-CoA), EC 1.3.99.3
   FAD + Tetradecanoyl-CoA (n-C14:0CoA) ⇌ FADH2 + trans-Tetradec-2-enoyl-CoA  (cytoplasm)
   Genes: SCO1690 or SCO2774 or SCO6787

24. 3-cis-2-trans-enoyl-CoA isomerase, EC 5.3.3.8
   Tetradecenoyl-CoA (n-C14:1CoA) ⇌ trans-Tetradec-2-enoyl-CoA  (cytoplasm)
   Genes: SCO6732

25. acetyl-CoA C-acyltransferase (tetradecanoyl-CoA) (r), EC 2.3.1.16
   Acetyl-CoA + Tetradecanoyl-CoA (n-C14:0CoA) ⇌ CoA + 3-Oxohexadecanoyl-CoA  (cytoplasm)
   Genes: SCO6788 or SCO1324 or SCO4502 or SCO6027

26. 3-hydroxyacyl-CoA dehydrogenase (3-oxohexadecanoyl-CoA), EC 1.1.1.35
   H+ + NADH + 3-Oxohexadecanoyl-CoA ⇌ NAD+ + (S)-3-Hydroxyhexadecanoyl-CoA  (cytoplasm)
   Genes: SCO6732

27. 3-hydroxyacyl-CoA dehydratase (3-hydroxyhexadecanoyl-CoA), EC 4.2.1.17
   (S)-3-Hydroxyhexadecanoyl-CoA ⇌ H2O + trans-Hexadec-2-enoyl-CoA  (cytoplasm)
   Genes: SCO6732 or SCO4384

28. acyl-CoA dehydrogenase (hexadecanoyl-CoA), EC 1.3.99.3
   FAD + Palmitoyl-CoA (n-C16:0CoA) ⇌ FADH2 + trans-Hexadec-2-enoyl-CoA  (cytoplasm)
   Genes: SCO1690 or SCO2774 or SCO6787

29. 3-cis-2-trans-enoyl-CoA isomerase, EC 5.3.3.8
   Hexadecenoyl-CoA (n-C16:1CoA) ⇌ trans-Hexadec-2-enoyl-CoA  (cytoplasm)
   Genes: SCO6732

30. acetyl-CoA carboxylase, EC 6.4.1.2
   Acetyl-CoA + ATP + Bicarbonate → Malonyl-CoA + H+ + ADP + Phosphate  (cytoplasm)
   Genes: (SCO2445 or (SCO5535 and SCO5536)) and (SCO2777 or SCO4921 or SCO6271)

31. Malonyl-CoA-ACP transacylase, EC 2.3.1.39
   Malonyl-CoA + acyl carrier protein ⇌ CoA + Malonyl-[acyl-carrier protein]  (cytoplasm)
   Genes: SCO2387 and (SCO2389 or SCO0549 or SCO1267 or SCO1272)

32. beta-ketoacyl-ACP synthase, EC 2.3.1.41
   H+ + Malonyl-[acyl-carrier protein] + Acetyl-ACP → CO2 + Acetoacetyl-ACP + acyl carrier protein  (cytoplasm)
   Genes: SCO0548 or (SCO2390 or SCO1266)

33. 2-Methyl-butanoyl-CoA-ACP transacylase
   acyl carrier protein + 2-Methylbutanoyl-CoA ⇌ CoA + Ante-isovaleryl-ACP (ante-iso-C5:0ACP)  (cytoplasm)
   Genes: (SCO1271 or SCO2388 or SCO6564) and (SCO2389 or SCO0549 or SCO1267 or SCO1272)

34. Acetyl-CoA ACP transacylase, EC 2.3.1.38
   Acetyl-CoA + acyl carrier protein ⇌ CoA + Acetyl-ACP  (cytoplasm)
   Genes: (SCO1271 or SCO2388 or SCO6564) and (SCO2389 or SCO0549 or SCO1267 or SCO1272)

35. Butyryl-CoA-ACP transacylase
   Butanoyl-CoA + acyl carrier protein ⇌ CoA + Butyryl-ACP (n-C4:0ACP)  (cytoplasm)
   Genes: (SCO1271 or SCO2388 or SCO6564) and (SCO2389 or SCO0549 or SCO1267 or SCO1272)

36. Isobutiryl-CoA-ACP transacylase
   Isobutyryl-CoA + acyl carrier protein ⇌ CoA + Isobutyryl-ACP (iso-C4:0ACP)  (cytoplasm)
   Genes: (SCO1271 or SCO2388 or SCO6564) and (SCO2389 or SCO0549 or SCO1267 or SCO1272)

37. Isovaleryl-CoA-ACP transacylase
   acyl carrier protein + Isovaleryl-CoA ⇌ CoA + Isovaleryl-ACP (iso-C5:0ACP)  (cytoplasm)
   Genes: (SCO1271 or SCO2388 or SCO6564) and (SCO2389 or SCO0549 or SCO1267 or SCO1272)

38. Propionyl-CoA-ACP transacylase
   Propanoyl-CoA + acyl carrier protein ⇌ CoA + Propionyl-ACP (n-C3:0ACP)  (cytoplasm)
   Genes: (SCO1271 or SCO2388 or SCO6564) and (SCO2389 or SCO0549 or SCO1267 or SCO1272)

39. beta-ketoacyl-ACP synthase (2), EC 2.3.1.180
   H+ + Acetyl-CoA + Malonyl-[acyl-carrier protein] → CoA + CO2 + Acetoacetyl-ACP  (cytoplasm)
   Genes: (SCO1271 or SCO2388 or SCO6564) and (SCO2389 or SCO0549 or SCO1267 or SCO1272)

40. Malonyl-ACP decarboxylase, EC 2.3.1, 4.1.1.87
   H+ + Malonyl-[acyl-carrier protein] → CO2 + Acetyl-ACP  (cytoplasm)
   Genes: SCO0548

41. acyl-CoA dehydrogenase (butanoyl-CoA), EC 1.3.99.2
   FAD + Butanoyl-CoA ⇌ FADH2 + Crotonoyl-CoA  (cytoplasm)
   Genes: SCO1690 or SCO2774 or SCO6787 or SCO2779

42. acyl-CoA dehydrogenase (octadecanoyl-CoA), EC 1.3.99.3
   FAD + Stearoyl-CoA (n-C18:0CoA) ⇌ FADH2 + trans-Octadec-2-enoyl-CoA  (cytoplasm)
   Genes: SCO1690 or SCO2774 or SCO6787

43. 3-cis-2-trans-enoyl-CoA isomerase, EC 5.3.3.8
   Octadecenoyl-CoA (n-C18:1CoA) ⇌ trans-Octadec-2-enoyl-CoA  (cytoplasm)
   Genes: SCO6732

44. 3-hydroxyacyl-CoA dehydratase (3-hydroxyoctadecanoyl-CoA), EC 4.2.1.17
   (S)-3-Hydroxyoctadecanoyl-CoA ⇌ H2O + trans-Octadec-2-enoyl-CoA  (cytoplasm)
   Genes: SCO6732 or SCO4384

45. 3-hydroxyacyl-CoA dehydrogenase (3-oxooctadecanoyl-CoA), EC 1.1.1.35
   H+ + NADH + 3-Oxooctadecanoyl-CoA ⇌ NAD+ + (S)-3-Hydroxyoctadecanoyl-CoA  (cytoplasm)
   Genes: SCO6732

Genes: SCO1271, SCO2388, SCO6564, SCO2389, SCO0549, SCO1267, SCO1272, SCO5399, SCO6788, SCO1324, SCO4502, SCO6027, SCO2445, SCO5535, SCO5536, SCO2777, SCO4921, SCO6271, SCO1690, SCO2774, SCO6787, SCO2779, SCO6732, SCO4384, SCO0548, SCO2390, SCO1266, SCO2387

Subsystem: Membrane Lipid Metabolism